An enzyme

## Reaction
  (S)-4-hydroxy-2-oxopentanoate = acetaldehyde + pyruvate

## Reactions in KEGG
  Acetaldehyde + Pyruvate <=> 4-Hydroxy-2-oxopentanoate (R00750)

## Substrates
  (S)-4-hydroxy-2-oxopentanoate

## Products
  acetaldehyde; pyruvate

## Pathways
  Phenylalanine metabolism (map00360)
  Benzoate degradation (map00362)
  Dioxin degradation (map00621)
  Xylene degradation (map00622)
  Metabolic pathways (map01100)
  Microbial metabolism in diverse environments (map01120)

The enzyme described above: 4-hydroxy-2-oxovalerate aldolase
EC 4.1.3.39
Class: Lyases > Carbon-carbon lyases > Oxo-acid-lyases
Systematic name: (S)-4-hydroxy-2-oxopentanoate pyruvate-lyase (acetaldehyde-forming)
Also called: 4-hydroxy-2-ketovalerate aldolase; HOA; DmpG; 4-hydroxy-2-oxovalerate pyruvate-lyase; 4-hydroxy-2-oxopentanoate pyruvate-lyase; BphI; 4-hydroxy-2-oxopentanoate pyruvate-lyase (acetaldehyde-forming)

## Comment
  Requires Mn2+ for maximal activity [1]. The enzyme from the bacterium Pseudomonas putida is also stimulated by NADH [1]. In some bacterial species the enzyme forms a bifunctional complex with EC 1.2.1.10, acetaldehyde dehydrogenase (acetylating). The enzymes from the bacteria Burkholderia xenovorans and Thermus thermophilus also perform the reaction of EC 4.1.3.43, 4-hydroxy-2-oxohexanoate aldolase [4,5].

## Orthologs
  4-hydroxy 2-oxovalerate aldolase (mhpE, K01666): E. coli mhpE
  4-hydroxy-2-oxovalerate/4-hydroxy-2-oxohexanoate aldolase (bphI, xylK, K18365)

## History
  EC 4.1.3.39 created 2006, modified 2011

## References
  Manjasetty BA et al. Crystal structure of a bifunctional aldolase-dehydrogenase: sequestering a reactive and volatile intermediate. Proc Natl Acad Sci U S A 100:6992-7 (2003) PMID:12764229
  Powlowski J et al. Purification and properties of the physically associated meta-cleavage pathway enzymes 4-hydroxy-2-ketovalerate aldolase and aldehyde dehydrogenase (acylating) from Pseudomonas sp. strain CF600. J Bacteriol 175:377-85 (1993) PMID:8419288
  Manjasetty BA et al. Crystallization and preliminary X-ray analysis of dmpFG-encoded 4-hydroxy-2-ketovalerate aldolase--aldehyde dehydrogenase (acylating) from Pseudomonas sp. strain CF600. Acta Crystallogr D Biol Crystallogr 57:582-5 (2001) PMID:11264589
  Baker P et al. Probing the molecular basis of substrate specificity, stereospecificity, and catalysis in the class II pyruvate aldolase, BphI. Biochemistry 50:3559-69 (2011) PMID:21425833
  Baker P et al. Protein-protein interactions and substrate channeling in orthologous and chimeric aldolase-dehydrogenase complexes. Biochemistry 51:1942-52 (2012) PMID:22316175
  Baker P and Seah SY. Rational design of stereoselectivity in the class II pyruvate aldolase BphI. J Am Chem Soc 134:507-13 (2012) PMID:22081904
